MNXR195418: (S,S)-butane-2,3-diol:NAD+ oxidoreductase

Reaction: NADH + (S)-acetoin + H(+) = (S,S)-butane-2,3-diol + NAD(+)
Mass and charge balanced.
EC numbers: 1.1.1.76 ((S,S)-butanediol dehydrogenase)

The same reaction in each source database:
- KEGG R03707 ((S,S)-butane-2,3-diol:NAD+ oxidoreductase): (S,S)-Butane-2,3-diol + NAD+ <=> (S)-Acetoin + NADH + H+
- MetaCyc SS-BUTANEDIOL-DEHYDROGENASE-RXN: (S,S)-2,3-butanediol + NAD+ <=> (S)-acetoin + NADH + H+
- Rhea 12184: (S,S)-butane-2,3-diol + NAD(+) = (S)-acetoin + NADH + H(+)
